MNXR149678: dTDP-4-O-demethyl-beta-L-noviose:novobiocic-acid 7-O-[4-O-demethyl-L-noviosyl]transferase

Reaction: dTDP + H(+) + desmethyldescarbamoylnovobiocin = dTDP-4-O-demethyl-beta-L-noviose + novobiocic acid
Mass and charge balanced.
EC numbers: 2.4.1.302 (L-demethylnoviosyl transferase)

The same reaction in each source database:
- KEGG R06770 (dTDP-4-O-demethyl-beta-L-noviose:novobiocic-acid 7-O-[4-O-demethyl-L-noviosyl]transferase): Novobiocic acid + dTDP-5-dimethyl-L-lyxose <=> Demethyldecarbamoylnovobiocin + dTDP
- MetaCyc RXN-14544 (NovM): novobiocic acid + dTDP-4-O-demethyl-beta-L-noviose => demethyldecarbamoyl novobiocin + dTDP + H+
- Rhea 36695: dTDP-4-O-demethyl-beta-L-noviose + novobiocic acid = desmethyldescarbamoylnovobiocin + dTDP + H(+)
- SABIO-RK 6531: Novobiocic acid + dTDP-L-noviose = dTDP + Desmethyldescarbamoylnovobiocin
- ModelSEED rxn04586 (R06770; NovM; dTDP-beta-L-noviose:novobiocic acid 7-O-noviosyltransferase): Novobiocic acid + dTDP-5-dimethyl-L-lyxose = dTDP + Desmethyldescarbamoylnovobiocin
